Pathway figure: Foundational reproduction programs for U.S. dairy herds
Paper: Foundational reproduction programs for U.S. dairy herds. Paul M. FRICKE, et al. J Reprod Dev. 2026 Jun 18;72(3). PMC13286717, F2

Caption: Physiologic pathway through which greater milk production in lactating dairy cows affects changes in circulating reproductive hormones including estradiol, progesterone, and luteinizing hormone (LH) pulses, thereby altering follicular growth, ovulatory follicle size, pregnancies per artificial insemination (P/AI), expression of estrus, and the incidence of double ovulation and twinning. Taken from Fricke and Wiltbank [5] under the CC BY 4.0 license
